Merkel Cell Polyomavirus Infection and Merkel Cell Carcinoma
Merkel Cell Polyomavirus Infection and Merkel Cell Carcinoma. Wei Liu, et al. Curr Opin Virol. ;20:20-27. PMC5102790, Figure 2

A. MCPyV oncoproteins drive cellular transformation through interaction with host proteins. Shown are the domain structures of MCPyV LT and sT as well as the cellular targets that they interact with to drive cancer development. CR1: conserved region 1; OBD: Origin Binding Domain; LSD: LT-stabilization domain. B. Molecular signaling contributing to MCPyV infection. Induction of MMP genes by the WNT/β-catenin signaling pathway and other growth factors, such as EGF and FGF, stimulates MCPyV infection. MMPs may contribute to MCPyV infection by disrupting the extracellular matrix of the host cells. In the physiological skin environment, skin damage induced by UV/ionizing radiation (IR) and wounding processes can activate both WNT signaling and MMP expression. Aging skin also shows dramatically increased MMP expression. Therefore, these major MCC risk factors may promote viral infection to drive MCC tumorigenesis.

Candidate Homo sapiens genes, from OCR of the figure and alias matching: CR1, MCC, EGF, CTNNB1
